# Mutation-inactivated APC to Wnt signaling pathway
KEGG network element N00057, Homo sapiens
Type: Variant

[Definition]
(GSK3B+AXIN) // APC* // CTNNB1 -> TCF/LEF => (BIRC5,MYC,CCND1)

[Steps]
Step 1: (GSK3B+AXIN) (GSK3B+(AXIN1, AXIN2)) has lost its interaction with APC*.
Step 2: APC* has lost its interaction with CTNNB1.
Step 3: CTNNB1 activates TCF/LEF (TCF7, TCF7L1, TCF7L2, LEF1).
Step 4: TCF/LEF induces expression of (BIRC5,MYC,CCND1).

[Variants]
324v1 (APC*)  APC mutation

[Genes]
GSK3B; glycogen synthase kinase 3 beta (GeneID 2932)
AXIN1; axin 1 (GeneID 8312)
AXIN2; axin 2 (GeneID 8313)
APC; APC, WNT signaling pathway regulator (GeneID 324)
CTNNB1; catenin beta 1 (GeneID 1499)
TCF7; transcription factor 7 (GeneID 6932)
TCF7L1; transcription factor 7 like 1 (GeneID 83439)
TCF7L2; transcription factor 7 like 2 (GeneID 6934)
LEF1; lymphoid enhancer binding factor 1 (GeneID 51176)
BIRC5; baculoviral IAP repeat containing 5 (GeneID 332)
MYC; MYC proto-oncogene, bHLH transcription factor (GeneID 4609)
CCND1; cyclin D1 (GeneID 595)

[Network maps]
Colorectal cancer (nt06260)
Gastric cancer (nt06261)
WNT signaling (cancer) (nt06215)

[Pathways]
Colorectal cancer (hsa05210)
Gastric cancer (hsa05226)

[Diseases]
Colorectal cancer (H00020)
Gastric cancer (H00018)

[References]
Duchartre Y et al. The Wnt signaling pathway in cancer. Crit Rev Oncol Hematol 99:141-9 (2016) doi:10.1016/j.critrevonc.2015.12.005
Takebe N et al. Targeting cancer stem cells by inhibiting Wnt, Notch, and Hedgehog pathways. Nat Rev Clin Oncol 8:97-106 (2011) doi:10.1038/nrclinonc.2010.196
Takayama T et al. Colorectal cancer: genetics of development and metastasis. J Gastroenterol 41:185-92 (2006) doi:10.1007/s00535-006-1801-6
Polakis P. The adenomatous polyposis coli (APC) tumor suppressor. Biochim Biophys Acta 1332:F127-47 (1997) PMID:9196022
Behrens J. The role of the Wnt signalling pathway in colorectal tumorigenesis. Biochem Soc Trans 33:672-5 (2005) doi:10.1042/BST0330672
Giles RH et al. Caught up in a Wnt storm: Wnt signaling in cancer. Biochim Biophys Acta 1653:1-24 (2003) doi:10.1016/S0304-419X(03)00005-2
Li X et al. Distinct Subtypes of Gastric Cancer Defined by Molecular Characterization Include Novel Mutational Signatures with Prognostic Capability. Cancer Res 76:1724-32 (2016) doi:10.1158/0008-5472.CAN-15-2443
